Summary of drug resistance in tumor immunotherapy
A Highlight of the Mechanisms of Immune Checkpoint Blocker Resistance. Qian Huang, et al. Front Cell Dev Biol. 2020;8:580140. PMC7746821, F1

Summary of drug resistance in tumor immunotherapy. The mechanisms of drug resistance and immune escape in tumor immunotherapy include tumor cell-internal and -external factors. The internal factors include loss of tumor antigens and intratumor heterogeneity, defects in antigen presentation, abnormal oncogenic signaling and IFN-γ signal pathway, innate anti-PD-1 resistance signature, increased expression of constitutive PD-L1, epigenetic changes, and lack or exhaustion of T cells. The external factors include immunosuppressive cells and cytokines in tumor microenvironment, tumor metabolites in immune microenvironment, new immune checkpoints, and intestinal microflora. PD-1, programmed death 1; PD-L1, programmed death ligand 1; Anti, Anti-PD1/anti-PDL1; HLA, human leukocyte antigen; TCR, T-cell receptor; IFN-γ, interferon-γ; IFN-γR, Interferon-γ receptor; Treg, regulatory T cell; Neuropilin-1, neurociliary protein 1; TAM, tumor associated macrophage; CSF-1, macrophage colony stimulating factor; MDSC, myelogenous suppressor cell; IL-6, interleukin-6; TGF-β, transforming growth factor-β; TNF, tumor necrosis factor.

Candidate Homo sapiens genes, from OCR of the figure and alias matching: TNF, TAM, LAG3, TIGIT, PBRM1, ATM, PTPN2, CD47, CD24
Candidate Mus musculus genes, from OCR of the figure and alias matching: Tnf, Csf1, Lag3, Tigit, Pbrm1, Atm, Ptpn2, Cd47
